Wee1: innate immunity interactions
Curated in InnateDB. Organism: Mus musculus.

- Rela (p65) physically associates with the Wee1 enhancer (physical association; Wee1 DNA). chromatin immunoprecipitation assay, macrophage, bone marrow, PMID 23932714